Curated chemical-gene interactions, Comparative Toxicogenomics Database
Organism: Rattus norvegicus

Effects on cell and tissue processes:
- [the compound results in decreased dopamine uptake] which results in decreased uptake of Dopamine, in Basal Ganglia, Cells, Cultured (PMID 1593921)

Compound: N-methylnornicotinium (MeSH C045981)
